Cytidine
Mus musculus, Comparative Toxicogenomics Database, MeSH D003562

Interactions in context:
- [Chlorine binds to Cytidine] which results in decreased expression of CCL5 mRNA (PMID 31066272)
- IDH2 protein mutant form results in increased abundance of Cytidine (PMID 27469509)
- Triazines inhibits the reaction [IDH2 protein mutant form results in increased abundance of Cytidine] (PMID 27469509)
- [Chlorine binds to Cytidine] which results in increased expression of IL1B mRNA (PMID 31066272)
- [Chlorine binds to Cytidine] which results in increased expression of IL1B protein (PMID 31066272)
- Cytidine inhibits the reaction [SLC29A1 protein results in increased uptake of Uridine] (PMID 11085929)
- Cytidine inhibits the reaction [SLC29A2 protein results in increased uptake of Uridine] (PMID 11085929)
- UPP1 protein results in increased metabolism of Cytidine (PMID 15772079)

Effects on cell and tissue processes:
- Cytidine inhibits the reaction [Azacitidine results in increased apoptotic DNA fragmentation], in Thymocytes, Cells, Cultured (PMID 1282508, 7686540)
- Cytidine inhibits the reaction [N(4)-hydroxycytidine results in decreased axis elongation], in Embryonal Carcinoma Stem Cells (PMID 40692086)
- [4-tert-octylphenol results in increased cytidine metabolic process] which results in increased abundance of Cytidine, in Liver (PMID 30487447)
- [Chlorine binds to Cytidine] which results in increased positive regulation of protein import into nucleus, in Macrophages, Cell Line (PMID 31066272)
- [[Chlorine binds to Cytidine] which results in increased positive regulation of protein import into nucleus] which affects the localization of RELA protein, in Macrophages, Cell Line (PMID 31066272)
- [Doxorubicin affects ribonucleoside metabolic process] which results in decreased abundance of Cytidine, in Heart (PMID 36100043)
- [furan affects xenobiotic metabolic process] which results in decreased abundance of Cytidine, in Liver (PMID 32251705)
- rhodioloside inhibits the reaction [[furan affects xenobiotic metabolic process] which results in decreased abundance of Cytidine], in Liver (PMID 32251705)
